1-deoxy-D-xylulose 5-phosphate biosynthesis in Nitrosomonas eutropha (strain DSM 101675 / C91 / Nm57)

Class: Metabolic intermediate biosynthesis

Sub-pathway: 1-deoxy-D-xylulose 5-phosphate from D-glyceraldehyde 3-phosphate and pyruvate
Step 1 of 1: 1-deoxy-D-xylulose-5-phosphate synthase, gene dxs (Neut_1501), UniProt Q0AFY6, EC 2.2.1.7
  D-glyceraldehyde 3-phosphate + pyruvate + H(+) = 1-deoxy-D-xylulose 5-phosphate + CO2 [RHEA:12605]
  Cofactors: Mg(2+), thiamine diphosphate
  Function: Catalyzes the acyloin condensation reaction between C atoms 2 and 3 of pyruvate and glyceraldehyde 3-phosphate to yield 1-deoxy-D-xylulose-5-phosphate (DXP).
  Evidence for the pathway: by sequence model
